R-S-Alanine (cpd12344) in ModelSEED biochemistry

formula C3H6NO2RS, charge 0, mass 120.0; SMILES *SC[C@H]([NH3+])C(=O)[O-]

Synonyms: L-Cysteine S-conjugate; R-S-Cysteine; S-Substituted L-cysteine

KEGG C05726

Formed in:
- H2O + R-S-Cysteinylglycine <=> Glycine + R-S-Alanine (rxn12003, EC 3.4.11.1, 3.4.11.2)
- H2O + Mercapturic acid <=> Acetate + R-S-Alanine (rxn40322, EC 3.5.1.114)
Consumed in:
- Acetyl-CoA + R-S-Alanine <=> CoA + H+ + Mercapturic acid (rxn06626, EC 2.3.1.80)
- Acetyl-CoA + R-S-Alanine <=> CoA + H+ + Mercapturonate (rxn06824, EC 2.3.1.80)
- Glycine + R-S-Alanine <=> H2O + H+ + R-S-Alanylglycine (rxn06825, EC 3.4.11.2)